Organism: not recorded

Reactions catalysed
L-Glutamine + Oxoglutaric acid + Hydrogen Ion => 2 L-Glutamic acid + NAD

Enzyme or complex: Glutamate synthase (Solyc08g044270.2, UniProt K4CK86)